Pathway figure: Met is stabilised by loss of Tyr-1003
Paper: Dysregulation of the Met pathway in non-small cell lung cancer: implications for drug targeting and resistance. Joseph J. Sacco, et al. Transl Lung Cancer Res. 2015 Jun;4(3):242-252. PMC4483475, Figure 1
Text mining of the figure suggests these Homo sapiens genes: SLTM, CBL, HGF

Caption: Met is stabilised by loss of Tyr-1003. (A) Activation of wild-type Met is coupled with its internalisation and ubiquitylation by CBL allowing efficient sorting to the multivesicular body (MVB), and subsequent degradation by the lysosome; (B) following exon 14 skipping however, the juxtamembrane domain, including Tyr-1003 is deleted. This prevents recruitment of CBL and thus Met ubiquitylation; as a consequence Met is not sorted to the MVB, instead being recycled back to the cell surface. Abbreviations: HGF, hepatocyte growth factor; p, phosphate; Ub, ubiquitin.
